Pathway figure: Contradictory roles of lipid metabolism in immune response within the tumor microenvironment
Paper: Contradictory roles of lipid metabolism in immune response within the tumor microenvironment. Weina Yu, et al. J Hematol Oncol. 2021;14:187. PMC8572421, F1
Candidate Homo sapiens genes, from OCR of the figure and alias matching: FASN, HMGCR, CD36, LPL, FAS

Caption: Metabolic reprogramming in the tumor microenvironment. In the tumor microenvironment, most of the glucose and oxygen transported by disorganized blood vessels are taken up by tumor cells, leading to hypoxia and a glucose-deprived microenvironment. Activated glycolysis in tumor cells generates increased lactic acid but still does not satisfy energy needs. As a result, LPL from tumor cells and other stromal cells activates adipocytes and induces lipolysis of stored triglycerides and secretion of FAs, which are transported into cells through CD36 or FATPs. In addition, tumor cells can generate FAs via de novo synthesis pathway using acetyl-CoA from the catabolism of glucose. ACC and FASN participate in this process. These FAs then participate in FAO or other signaling pathways to produce many immunosuppressive factors or generate LDs. In addition, lipoproteins in the TME are transported via lipoprotein receptors (LRs) and catabolize to cholesterol in cells. Tumor cells can also generate cholesterol via the mevalonate pathway. Dysregulated lipid metabolism in tumor cells promotes the formation of acidic, hypoxic, glucose-deprived, and lipid-rich immunosuppressive microenvironments
